Receptor: ATP12A
Organism: Homo sapiens
Protein name: Potassium-transporting ATPase alpha chain 2

Ligands in cell-cell communication lists:
1. Omeprazole: listed by MetaLinksDB; metabolite inhibition; score 969
2. Ouabain: listed by MetaLinksDB; metabolite inhibition; score 948
3. Sodium: listed by MetaLinksDB; metabolite activation; score 821